Organism: Mycobacterium bovis (strain BCG / Pasteur 1173P2)

Sub-pathway: UDP from UMP (UMPK route)
Step 1 of 1: Uridylate kinase, gene pyrH (BCG_2904c), UniProt A1KMM7, EC 2.7.4.22
  UMP + ATP = UDP + ADP [RHEA:24400]
  Regulation: Inhibited by UTP.
  Location: Cytoplasm
  Evidence for the pathway: by sequence model

Sub-pathway: CTP from UDP
Step 2 of 2: CTP synthase, gene pyrG (BCG_1737), UniProt A1KJB5, EC 6.3.4.2
  UTP + L-glutamine + ATP + H2O = CTP + L-glutamate + ADP + phosphate + 2 H(+) [RHEA:26426]
  L-glutamine + H2O = L-glutamate + NH4(+) [RHEA:15889]
  UTP + NH4(+) + ATP = CTP + ADP + phosphate + 2 H(+) [RHEA:16597]
  Regulation: Allosterically activated by GTP, when glutamine is the substrate; GTP has no effect on the reaction when ammonia is the substrate. The allosteric effector GTP functions by stabilizing the protein conformation that binds the tetrahedral intermediate(s) formed during glutamine hydrolysis. Inhibited by the product CTP, via allosteric rather than competitive inhibition.
  Evidence for the pathway: by sequence model

Pathway: CTP biosynthesis via de novo pathway (pyrimidine metabolism) in Mycobacterium bovis (strain BCG / Pasteur 1173P2).
